Cell type: Cortex, root
Species: Zea mays
Database: GreenCells
Tissue: root

Published markers (14):
- Zm00001d027291: CO2-like; https://pubmed.ncbi.nlm.nih.gov/15314023/
- Zm00001d047468: APT1; https://pubmed.ncbi.nlm.nih.gov/33964211/
- Zm00001d048141: Zm00001d048141; https://pubmed.ncbi.nlm.nih.gov/33964211/
- Zm00001d014947: IVR2; https://doi.org/10.1016/j.cj.2022.02.004
- Zm00001d040090: OCL1; https://pubmed.ncbi.nlm.nih.gov/33964211/
- Zm00001d020505: ZRP2; https://link.springer.com/content/pdf/10.1007/BF00027153.pdf
- Zm00001d017958: gln1-3; http://www.plantcell.org/content/18/11/3252
- Zm00001d038831: ZmIP3P; https://pubmed.ncbi.nlm.nih.gov/33964211/
- Zm00001d011599: Zm00001d011599; https://pubmed.ncbi.nlm.nih.gov/33964211/
- Zm00001d051384: CO2; https://pubmed.ncbi.nlm.nih.gov/15314023/
- Zm00001d047656: nas8; PCMDB
- Zm00001d026163: RGG144; https://doi.org/10.1016/j.cj.2022.02.004
- Zm00001d023994: ZmGlu1; https://doi.org/10.1016/j.cj.2022.02.004
- Zm00001d026162: Zm00001d026162; https://pubmed.ncbi.nlm.nih.gov/33964211/
